emedastine
Cavia porcellus, Comparative Toxicogenomics Database, MeSH C043345

Interactions in context:
- emedastine binds to and results in decreased activity of HRH1 protein (PMID 2883850)
